MNXR121573: lactosylceramide alpha-2,3-sialyltransferase

Reaction: CMP (MNXM1103302) + a ganglioside GM4 (MNXM729039) = CMP-N-acetyl-beta-neuraminate (MNXM1103953) + a beta-D-galactosyl-N-acylsphingosine (MNXM1105961)
Not balanced or not checked.
Compounds:
- CMP (MNXM1103302; chebi:60377), C9H12N3O8P, charge -2, SMILES NC1=NC(=O)N([C@@H]2O[C@H](COP(=O)([O-])[O-])[C@@H](O)[C@H]2O)C=C1
- a ganglioside GM4 (MNXM729039; metacycM:Ganglioside-GM4), C36H62N2O16*, charge -1, SMILES [*]C(=O)N[C@@H](CO[C@@H]1O[C@H](CO)[C@H](O)[C@H](O[C@@]2(C(=O)[O-])C[C@H](O)[C@@H](NC(C)=O)[C@H]([C@H](O)[C@H](O)CO)O2)[C@H]1O)[C@H](O)/C=C/CCCCCCCCCCCCC
- CMP-N-acetyl-beta-neuraminate (MNXM1103953; chebi:57812), C20H29N4O16P, charge -2, SMILES CC(=O)N[C@H]1[C@H]([C@H](O)[C@H](O)CO)O[C@](OP(=O)([O-])OC[C@H]2O[C@@H](N3C=CC(N)=NC3=O)[C@H](O)[C@@H]2O)(C(=O)[O-])C[C@@H]1O
- a beta-D-galactosyl-N-acylsphingosine (MNXM1105961; metacycM:A-GALACTOSYLCERAMIDE), C25H46NO8*, charge 0, SMILES [*]C(=O)N[C@@H](CO[C@@H]1O[C@H](CO)[C@H](O)[C@H](O)[C@H]1O)[C@H](O)/C=C/CCCCCCCCCCCCC
EC numbers: 2.4.3.9 (lactosylceramide alpha-2,3-sialyltransferase)

The same reaction in each source database:
- MetaCyc RXN-18291: CMP-N-acetyl-beta-neuraminate + a beta-D-galactosyl-N-acylsphingosine => a ganglioside GM4 + CMP + H+
